A KEGG ortholog group

[Functional classification]
* KEGG Orthology (KO) > Not Included in Pathway or Brite > Unclassified: genetic information processing > Viral proteins

This ortholog is Microbacterium phage peptidase.
KEGG ortholog K26841
Symbol: gp17
